Left side:
- 5alpha-pregnane-3,20-dione [5α-pregnane-3,20-dione]: CHEBI:28952; formula C21H32O2, charge 0; SMILES CC(=O)[C@H]1CC[C@H]2[C@@H]3CC[C@H]4CC(=O)CC[C@]4(C)[C@H]3CC[C@]12C
- NADPH [NADPH(4−)]: CHEBI:57783; formula C21H26N7O17P3, charge -4; SMILES NC(=O)C1=CN([C@@H]2O[C@H](COP(=O)([O-])OP(=O)([O-])OC[C@H]3O[C@@H](n4cnc5c(N)ncnc54)[C@H](OP(=O)([O-])[O-])[C@@H]3O)[C@@H](O)[C@H]2O)C=CC1
- H(+) [hydron]: CHEBI:15378; formula H, charge 1; SMILES [H+]
Right side:
- 20alpha-hydroxy-5alpha-pregnane-3-one [5alpha-Pregnan-20alpha-ol-3-one]: CHEBI:81469; formula C21H34O2, charge 0; SMILES C[C@H](O)[C@H]1CC[C@H]2[C@@H]3CC[C@H]4CC(=O)CC[C@]4(C)[C@H]3CC[C@]12C
- NADP(+) [NADP(3−)]: CHEBI:58349; formula C21H25N7O17P3, charge -3; SMILES NC(=O)c1ccc[n+]([C@@H]2O[C@H](COP(=O)([O-])OP(=O)([O-])OC[C@H]3O[C@@H](n4cnc5c(N)ncnc54)[C@H](OP(=O)([O-])[O-])[C@@H]3O)[C@@H](O)[C@H]2O)c1
Reaction SMILES (left to right): [H][C@@]12CC[C@]3([H])[C@]([H])(CC[C@]4(C)[C@@H](C(C)=O)CC[C@@]34[H])[C@@]1(C)CCC(=O)C2.NC(=O)C1=CN([C@@H]2O[C@H](COP(=O)([O-])OP(=O)([O-])OC[C@H]3O[C@@H](N4C=NC5=C4N=CN=C5N)[C@H](OP(=O)([O-])[O-])[C@@H]3O)[C@@H](O)[C@H]2O)C=CC1.[H+]>>[H][C@@]12CC[C@]3([H])[C@]([H])(CC[C@@]4(C)[C@@]3([H])CC[C@]4([H])[C@H](C)O)[C@@]1(C)CCC(=O)C2.NC(=O)C1=CC=C[N+]([C@@H]2O[C@H](COP(=O)([O-])OP(=O)([O-])OC[C@H]3O[C@@H](N4C=NC5=C4N=CN=C5N)[C@H](OP(=O)([O-])[O-])[C@@H]3O)[C@@H](O)[C@H]2O)=C1
Status: approved, chemically balanced.

Enzymes curated in Swiss-Prot (9 proteins, 5 organisms):
- Homo sapiens (Human): AKR1C4, Aldo-keto reductase family 1 member C4 (P17516; physiological direction left-to-right; experimental; PMID:12604236); AKR1C2, Aldo-keto reductase family 1 member C2 (P52895; physiological direction left-to-right; experimental; PMID:11995921, PMID:12416991, PMID:12604236); AKR1C1, Aldo-keto reductase family 1 member C1 (Q04828; physiological direction left-to-right; experimental; PMID:11995921, PMID:12604236)
- Bos taurus (Bovine): AKR1C4, Aldo-keto reductase family 1 member C4 (P52898; physiological direction left-to-right; by similarity)
- Macaca fascicularis (Crab-eating macaque) (Cynomolgus monkey): AKR1C4, Aldo-keto reductase family 1 member C4 (Q95JH5; physiological direction left-to-right; by similarity); AKR1C1, Aldo-keto reductase family 1 member C1 (Q95JH7; physiological direction left-to-right; by similarity)
- Macaca fuscata fuscata (Japanese macaque): AKR1C4, Aldo-keto reductase family 1 member C4 (Q95JH4; physiological direction left-to-right; by similarity); AKR1C1, Aldo-keto reductase family 1 member C1 (Q95JH6; physiological direction left-to-right; by similarity)
- Pongo abelii (Sumatran orangutan) (Pongo pygmaeus abelii): AKR1C1, Aldo-keto reductase family 1 member C1 (Q5REQ0; physiological direction left-to-right; by similarity)

Literature: PMID:11995921, PMID:12604236

These participants make up RHEA:84163: 5alpha-pregnane-3,20-dione + NADPH + H(+) = 20alpha-hydroxy-5alpha-pregnane-3-one + NADP(+)
Cross-references: KEGG R08958
